Reaction: alpha-D-ribofuranose 5-phosphate (MNXM1363910) + ADP (MNXM40333) = H(+) (MNXM1) + ATP (MNXM3) + beta-D-ribopyranose (MNXM732914)
Mass and charge balanced.
Compounds:
- alpha-D-ribofuranose 5-phosphate (MNXM1363910; chebi:18189), C5H11O8P, charge 0, SMILES O=P(O)(O)OC[C@H]1O[C@H](O)[C@H](O)[C@@H]1O
- ADP (MNXM40333; chebi:456216), C10H12N5O10P2, charge -3, SMILES NC1=NC=NC2=C1N=CN2[C@@H]1O[C@H](COP(=O)([O-])OP(=O)([O-])[O-])[C@@H](O)[C@H]1O
- H(+) (MNXM1; mnx:PROTON), H, charge 1, SMILES [H+]
- ATP (MNXM3; chebi:30616), C10H12N5O13P3, charge -4, SMILES NC1=NC=NC2=C1N=CN2[C@@H]1O[C@H](COP(=O)([O-])OP(=O)([O-])OP(=O)([O-])[O-])[C@@H](O)[C@H]1O
- beta-D-ribopyranose (MNXM732914; chebi:27476), C5H10O5, charge 0, SMILES O[C@@H]1[C@H](O)[C@H](O)CO[C@H]1O

The same reaction in each source database:
- ModelSEED: ATP + Ribose = ADP + H+ + ribose-5-phosphate

Names: RIBOKIN-RXN; Ribokinase; reac_619; JM_Cre_106; JM_Cre_108; ribokinase
EC numbers: 2.7.1.15 (ribokinase)
Source identifiers: ModelSEED rxn30765, ModelSEED rxn33869, ModelSEED rxn33870
MetaNetX MNXR179395
